# beta-fructofuranosidase
KEGG ortholog K01193
Symbol: INV, sacA
EC: 3.2.1.26

## Reactions catalysed
* Sucrose + H2O <=> D-Fructose + D-Glucose (R00801)
* Sucrose + H2O <=> beta-D-Fructose + alpha-D-Glucose (R00802)
* Raffinose + H2O <=> Melibiose + D-Fructose (R02410)
* Stachyose + H2O <=> D-Gal alpha 1->6D-Gal alpha 1->6D-Glucose + D-Fructose (R03635)
* Sucrose 6-phosphate + H2O <=> D-Fructose + D-Glucose 6-phosphate (R03921)
* Sucrose + H2O <=> beta-D-Fructose + alpha-D-Glucose (R06088)

## Pathways
* Galactose metabolism (map00052)
* Starch and sucrose metabolism (map00500)
* Metabolic pathways (map01100)
* Biosynthesis of secondary metabolites (map01110)

## Functional classification
* Enzymes > 3. Hydrolases > 3.2  Glycosylases > 3.2.1  Glycosidases, i.e. enzymes that hydrolyse O- and S-glycosyl compounds > 3.2.1.26  beta-fructofuranosidase

## Genes in model organisms
* Saccharomyces cerevisiae (budding yeast): SUC2
* Arabidopsis thaliana (thale cress): ATBETAFRUCT4, FRUCT5, AT1G62660, cwINV4, CWINV5, ATBFRUCT1, CWINV2, cwINV6
* Bacillus subtilis subsp. subtilis 168: sacA
* Schizosaccharomyces pombe (fission yeast): inv1, inv2
* Oryza sativa japonica (Japanese rice): CIN1, CIN3, CIN2, 4336515, CIN6, CIN5, CIN7, 9268563

## Cross-references
* COG: COG1621
* GO: 0004564
* CAZy: GH32

## References
* Schwebel-Dugue N et al. Arabidopsis gene and cDNA encoding cell-wall invertase. Plant Physiol 104:809-10 (1994) PMID:8159800
* Fouet A et al. Nucleotide sequence of the sucrase gene of Bacillus subtilis. Gene 45:221-5 (1986) PMID:3100393
